# Grb2-Shc complex, EGF stimulated

Organism: Rattus norvegicus
Source: CORUM
Purification: anti bait coimmunoprecipitation
Reference: PMID 7798267

The authors showed that a substantially larger amount of Grb2 associated with Shc than with EGFR.

Subunits (2):
- Grb2 (growth factor receptor bound protein 2): Growth factor receptor-bound protein 2
- Shc1 (SHC adaptor protein 1): Shc transforming protein

Functions: G-protein coupled receptor signaling pathway; epidermal growth factor receptor signaling pathway
